Text mining of the figure suggests these Homo sapiens genes: PDK1, PDK2, PTEN, MTOR, TSC2

Caption: . Scheme of the PTEN/mTOR signaling pathway. In response to receptor tyrosine kinase (RTK) activation, PI3K phosphorylates and converts the lipid second messenger PIP2 into PIP3, which recruits and activates phosphatidylinositol-dependent kinase 1/2 (PDK1/2). PDK1/2, in turn, phosphorylates and activates Akt. PTEN catalyzes the conversion from PIP3 to PIP2. Thus, inactivation of PTEN results in the accumulation of PIP3 and the activation of Akt. Akt controls a host of signaling molecules, including TSC1/2. Downstream of the TSC1/2 complex lies mTOR, which integrates various cellular signals, including nutrient availability to control protein translation, cell growth, and other processes. The ribosomal protein S6 kinase (RP-S6) and the eukaryotic initiation factor 4E (eIF-4E) binding protein 1 (4E-BP1) are the mTOR effector molecules executing these functions. Cellular stresses such as hypoxia induce expression of Redd1/2, which augments TSC1/2 activity and in turn suppress the mTOR activity.
Paper: Intrinsic control of axon regeneration. Zhigang He. J Biomed Res. 2010 Jan;24(1):2-5. PMC3596529, F1
Pathway figure: Intrinsic control of axon regeneration
